EC 3.2.2.13: 1-methyladenosine nucleosidase

Reaction catalysed:
- 1-methyladenosine + H2O = 1-methyladenine + D-ribose
Class: Hydrolases (EC 3.-.-.-) > Glycosylases (EC 3.2.-.-) > Hydrolyzing N-glycosyl compounds (EC 3.2.2.-)
Rhea reactions: 1-methyladenosine + H2O = 1-methyladenine + D-ribose (RHEA:12865)
